DMKH2-7 (cpd23249) in ModelSEED biochemistry

formula C45H64O2, charge 0, mass 636.0; SMILES CC(C)=CCC/C(C)=C/CC/C(C)=C/CC/C(C)=C/CC/C(C)=C/CC/C(C)=C/CC/C(C)=C/Cc1cc(O)c2ccccc2c1O; InChIKey UFZDIMBXTVRBDS-SSQLMYNASA-N

Synonyms: 2-[(2E,6E,10E,14E,18E,22E)-3,7,11,15,19,23,27-heptamethyloctacosa-2,6,10,14,18,22,26-heptaen-1-yl]naphthalene-1,4-diol; 2-demethylmenaquinol-7; demethylmenaquinol-7

MetaCyc CPD-12117; ChEBI 64806

Formed in:
- H+ + 1-4-Dihydroxy-2-naphthoate + all-trans-Heptaprenyl diphosphate => CO2 + PPi + DMKH2-7 (rxn21343, EC 2.5.1.74)
- NADPH + H+ + DMK-7 <=> NADP + DMKH2-7 (rxn36798, EC 1.6.5.2)
- NADH + H+ + DMK-7 <=> NAD + DMKH2-7 (rxn36799, EC 1.6.5.2)
Consumed in:
- Acceptor + DMKH2-7 <=> DMK-7 + Donor-H2 (rxn21450)
- S-Adenosyl-L-methionine + DMKH2-7 <=> S-Adenosyl-homocysteine + H+ + MKH2-7 (rxn22187, EC 2.1.1.163)